Reaction: UDP (MNXM1102128) + Protein-N-acetyl-D-glucosamine-L-thr (MNXM680866) = UDP-N-acetyl-alpha-D-glucosamine (MNXM1104529) + L-threonine residue (MNXM729162)
Mass and charge balanced.

The same reaction in each source database:
- ModelSEED: UDP-N-acetylglucosamine + Proteins-L-Threonines = UDP + Protein-N-acetyl-D-glucosamine-L-thr

Names: O-GlcNAc transferase; O-linked N-acetylglucosaminyltransferase; OGTase; RXN-11890.c; UDP-N-acetyl-D-glucosamine:protein-O-beta-N-acetyl-D-glucosaminyl transferase; protein O-GlcNAc transferase; protein O-linked beta-N-acetylglucosamine transferase; uridine diphospho-N-acetylglucosamine:polypeptide beta-N-acetylglucosaminyltransferase
EC numbers: 2.4.1.255 (protein O-GlcNAc transferase)
Source identifiers: ModelSEED rxn22216
MetaNetX MNXR176197
